cyanophenphos
Homo sapiens, Comparative Toxicogenomics Database, MeSH C002488

Cyanophenphos results in increased activity of protein:
- ESR1, ESR2 (PMID 15064155)

Interactions in context:
- cyanophenphos binds to and results in increased activity of NR1I2 protein (PMID 21115097)
